Target: NPR1
Organism: Homo sapiens
Identifier: P16066
Protein name: Atrial natriuretic peptide receptor 1

Regulation collected from pathway and interaction resources:
NPPA (Natriuretic peptides A) activates NPR1 [CellCall, CellChatDB, CellPhoneDB, CellTalkDB, EMBRACE, Fantom5, Guide2Pharma, HINT, HPMR, HPRD, KEGG, Ramilowski2015, Reactome, SIGNOR, SPIKE, STRING, Wang, connectomeDB2020, iTALK, scConnect; PMID 29934640, 12488235, 12547834, 15911069, 8700153, 1660465, 16713569]
NPPB (Natriuretic peptides B) activates NPR1 [BioGRID, CellCall, CellChatDB, CellTalkDB, Fantom5, Guide2Pharma, HINT, HPRD, KEGG, Ramilowski2015, connectomeDB2020, iTALK, scConnect; PMID 1309330, 7901875, 8700153, 15709752, 29934641, 1660465]
PRKACA (cAMP-dependent protein kinase catalytic subunit alpha) acts on NPR1 [HPRD, Kinexus, PhosphoPoint, PhosphoSite, iPTMnet, phosphoELM; PMID 9528788, 20977274, 28416574]
NPPC (C-type natriuretic peptide) acts on NPR1 [CellTalkDB; PMID 32103204]
PRKG1 (cGMP-dependent protein kinase 1) acts on NPR1 [HPRD, PhosphoPoint; PMID 12855709]
Signalling regulators without a cited paper, each activates NPR1: CDA [KEGG]
Signalling regulators without a cited paper, each acts on NPR1: PRKX, PRKY [HPRD, PhosphoSite, phosphoELM]
ETS1 (Protein C-ets-1) induces transcription of NPR1 [ExTRI, NTNU.Curated; PMID 16517010, 18651838, 19487584, 20864529]
SP1 (Transcription factor Sp1) induces transcription of NPR1 [ExTRI, TFactS; PMID 10098505, 11022037, 20864529, 24451378]
GATA1 (Erythroid transcription factor) represses transcription of NPR1 [ExTRI, GEREDB, NTNU.Curated; PMID 12095686, 16517010]
IKZF1 (DNA-binding protein Ikaros) represses transcription of NPR1 [ExTRI, GEREDB, NTNU.Curated; PMID 12095686, 16517010]
CEBPA (CCAAT/enhancer-binding protein alpha) induces transcription of NPR1 [ExTRI, NTNU.Curated; PMID 12095686]
FOXP3 (Forkhead box protein P3) induces transcription of NPR1 [IntAct; PMID 25567984]
Phosphorylation at Ser529 by PRKACA [HPRD, KEA, PhosphoSite, phosphoELM; PMID 9528788]; PRKX [HPRD, PhosphoSite, phosphoELM]; PRKY [HPRD, PhosphoSite, phosphoELM]
Binding partners, no direction known: NPR1 [HINT, HPRD; PMID 12547834, 15709752]

Intercellular roles and location: cell surface, extracellular, intracellular, plasma membrane, plasma membrane transmembrane, receptor, transmembrane, transmembrane predicted